CTF18-CTF8-DCC1-RFC3 complex

Organism: Homo sapiens

Subunits:
Chromosome transmission fidelity protein 18 homolog (CHTF18, UniProt Q8WVB6). Chromosome cohesion factor involved in sister chromatid cohesion and fidelity of chromosome transmission. Component of one of the cell nuclear antigen loader complexes, CTF18-replication factor C (CTF18-RFC), which consists of CTF18, CTF8, DCC1, RFC2, RFC3, RFC4 and RFC5. The CTF18-RFC complex binds to single-stranded and primed DNAs and has weak ATPase activity that is stimulated by the presence of primed DNA, replication protein A (RPA) and by proliferating cell nuclear antigen (PCNA). The CTF18-RFC complex catalyzes the ATP-dependent loading of PCNA onto primed and gapped DNA. It also interacts with and stimulates DNA polymerase POLH.
Sister chromatid cohesion protein DCC1 (DSCC1, UniProt Q9BVC3). Loads PCNA onto primed templates regulating velocity, spacing and restart activity of replication forks. May couple DNA replication to sister chromatid cohesion through regulation of the acetylation of the cohesin subunit SMC3.
Replication factor C subunit 3 (RFC3, UniProt P40938). The elongation of primed DNA templates by DNA polymerase delta and epsilon requires the action of the accessory proteins proliferating cell nuclear antigen (PCNA) and activator 1.